Reactions and enzymes of one metabolic pathway
1. pyruvate + CoA + oxidized ferredoxin = acetyl-CoA + CO2 + reduced ferredoxin + 2 H+
   enzyme: pyruvate synthase (EC 1.2.7.1); 2-oxoacid oxidoreductase (ferredoxin) (EC 1.2.7.11); 3-methyl-2-oxobutanoate dehydrogenase (ferredoxin) (EC 1.2.7.7)
   note: natural substrates, generic, protein
   ids: KEGG R01196; MetaCyc PYRUFLAVREDUCT-RXN; BRENDA BR29433
2. butanoyl-CoA + phosphate = CoA + butanoyl phosphate
   enzyme: phosphate butyryltransferase (EC 2.3.1.19) [Bacillus subtilis subsp. subtilis str. 168 yqiS]; phosphate propanoyltransferase (EC 2.3.1.222); phosphate acetyltransferase (EC 2.3.1.8) [Escherichia coli K-12 eutD, pta; Bacillus subtilis subsp. subtilis str. 168 pta]
   note: natural substrates
   ids: KEGG R01174; MetaCyc PHOSPHATE-BUTYRYLTRANSFERASE-RXN; SABIO-RK 1411; BRENDA BR44017
3. butanoyl-CoA + 2 NAD+ + 2 reduced ferredoxin [iron-sulfur] cluster = (E)-but-2-enoyl-CoA + 2 NADH + 2 oxidized ferredoxin [iron-sulfur] cluster
   enzyme: butanoyl-CoA dehydrogenase complex (NAD+, ferredoxin) (EC 1.3.1.109)
   note: natural substrates, generic, protein
   ids: MetaCyc RXN-16834; BRENDA BR53263
4. ATP + butanoate = ADP + butanoyl phosphate
   enzyme: acetate kinase (EC 2.7.2.1) [Escherichia coli K-12 ackA, eutP, eutQ; Bacillus subtilis subsp. subtilis str. 168 ackA]; branched-chain-fatty-acid kinase (EC 2.7.2.14); propionate kinase (EC 2.7.2.15) [Escherichia coli K-12 tdcD]; fatty acid kinase (EC 2.7.2.18); butyrate kinase (EC 2.7.2.7) [Bacillus subtilis subsp. subtilis str. 168 buk]
   note: natural substrates
   ids: KEGG R01688; MetaCyc BUTYRATE-KINASE-RXN; SABIO-RK 1808; BRENDA BR47829
5. a short-chain (3S)-3-hydroxyacyl-CoA = a short-chain trans-2-enoyl-CoA + H2O
   enzyme: 3-hydroxypropionyl-CoA dehydratase (EC 4.2.1.116); short-chain-enoyl-CoA hydratase (EC 4.2.1.150); enoyl-CoA hydratase (EC 4.2.1.17) [Homo sapiens HADHA, ECHS1, EHHADH; Mus musculus Hadha, Echs1, Ehhadh; Escherichia coli K-12 fadB, fadJ, paaF; Arabidopsis thaliana AIM1, ECHIA, At4g16800, MFP2; Bacillus subtilis subsp. subtilis str. 168 fadB]; medium-chain acyl-CoA dehydrogenase (EC 1.3.8.7) [Homo sapiens ACAD9, ACADL, ACADM; Mus musculus Acad9, Acadl, Acadm; Escherichia coli K-12 fadE]
   note: natural substrates
   ids: KEGG R03026; MetaCyc RXN-11667,RXN-15014; SABIO-RK 2876; BRENDA BR51003
6. (S)-3-hydroxybutyryl-CoA + NAD+ = acetoacetyl-CoA + NADH
   enzyme: 3-hydroxybutyryl-CoA dehydrogenase (EC 1.1.1.157) [Bacillus subtilis subsp. subtilis str. 168 mmgB]; 3-hydroxy-2-methylbutyryl-CoA dehydrogenase (EC 1.1.1.178) [Homo sapiens HSD17B10; Mus musculus Hsd17b10]; 3-hydroxyacyl-CoA dehydrogenase (EC 1.1.1.35) [Homo sapiens EHHADH, HSD17B10, HADH; Mus musculus Ehhadh, Hsd17b10, Hadh; Escherichia coli K-12 fadB, fadJ; Arabidopsis thaliana AIM1, MFP2; Bacillus subtilis subsp. subtilis str. 168 fadN]; acetoacetyl-CoA reductase (EC 1.1.1.36)
   note: natural substrates
   ids: KEGG R01975; MetaCyc RXN-11662; SABIO-RK 2018; BRENDA BS188053
7. 2 acetyl-CoA = CoA + acetoacetyl-CoA
   enzyme: acetyl-CoA C-myristoyltransferase (EC 2.3.1.155) [Homo sapiens SCP2, ACAA1; Mus musculus Scp2, Acaa1a, Acaa1b]; acetyl-CoA C-acyltransferase (EC 2.3.1.16) [Homo sapiens HADHB, SCP2, ACAA1, ACAA2; Mus musculus Hadhb, Scp2, Acaa1a, Acaa1b, Acaa2; Saccharomyces cerevisiae S288C POT1; Escherichia coli K-12 fadA, fadI; Arabidopsis thaliana KAT1, PED1, KAT5; Bacillus subtilis subsp. subtilis str. 168 fadA]; [acyl-carrier-protein] S-acetyltransferase (EC 2.3.1.38) [Homo sapiens FASN; Mus musculus Fasn; Saccharomyces cerevisiae S288C FAS1]; acetyl-CoA C-acetyltransferase (EC 2.3.1.9) [Homo sapiens ACAT2, ACAA1, ACAT1, ACAA2; Mus musculus Acat2, Acaa1a, Acaa1b, Acat1, Acaa2; Saccharomyces cerevisiae S288C ERG10; Escherichia coli K-12 atoB, yqeF; Arabidopsis thaliana ACCT1, ACCT2; Bacillus subtilis subsp. subtilis str. 168 mmgA]; hydroxymethylglutaryl-CoA reductase (NADPH) (EC 1.1.1.34) [Homo sapiens HMGCR; Mus musculus Hmgcr; Saccharomyces cerevisiae S288C HMG1, HMG2; Arabidopsis thaliana HMG1, HMG2]
   note: natural substrates
   ids: KEGG R00238; MetaCyc ACETYL-COA-ACETYLTRANSFER-RXN; SABIO-RK 531; BRENDA BR44092
Gene names in square brackets are Swiss-Prot proteins with that EC number.

Pathway: pyruvate fermentation to butanoate (MetaCyc pathway; reactions matched in BKMS-react)